Polypeptide chain elongation in Vibrio cholerae serotype O1 (strain ATCC 39315 / El Tor Inaba N16961)

Class: Protein biosynthesis

Member: Elongation factor P, gene efp (VC_2660), UniProt Q9KNS1
  Location: Cytoplasm
  Function: Involved in peptide bond synthesis. Alleviates ribosome stalling that occurs when 3 or more consecutive Pro residues or the sequence PPG is present in a protein, possibly by augmenting the peptidyl transferase activity of the ribosome. Modification of Lys-34 is required for alleviation.
  Evidence for the pathway: by sequence model
Member: Elongation factor protein EfpL, gene efpL (VC_1209), UniProt Q9KSP7
  Location: Cytoplasm
  Function: Involved in peptide bond synthesis. Alleviates ribosome stalling at di-proline-containing sequences; in rare cases stalled nascent peptides lacking di-Pro can also be rescued.
  Evidence for the pathway: by sequence model
